PCOS–disease subnetwork 8
Protein–Protein Interaction Network Analysis Reveals Several Diseases Highly Associated with Polycystic Ovarian Syndrome. Balqis Ramly, et al. Int J Mol Sci. 2019 Jun;20(12):2959. PMC6627153, Figure 3

PCOS–disease subnetwork 8. This subnetwork showed shared proteins and shared pathway (long-term potentiation) between PCOS and ovarian cancer. Different coloring of nodes and lines represents PCOS-related proteins (red), shared proteins (orange), PCOS–disease interactions (blue), and protein–pathway interactions (green). Shape of nodes denotes PCOS-related proteins (circle), disease (triangle), and pathway (square).

Text mining of the figure suggests these Homo sapiens genes: NCOA1, NCOA2, SKP2, CDKN1B, CREBBP, RUNX1, VDR, BRCA1, PPP1CA, URI1, DSN1, KNL1, NSL1, NDC80, ZWINT, RPAP3, NUF2, SPC24, SPC25
